Organism: Homo sapiens
Source: CORUM
Cell line: 293 cells
Purification: coimmunoprecipitation
Reference: PMID 21982743

Subunits (2):
- ADRB2 (adrenoceptor beta 2): Beta-2 adrenergic receptor
- ARRDC4 (arrestin domain containing 4): Arrestin domain-containing protein 4

Complex: ADRB2-ARRDC4 complex
Functions: G protein-coupled receptor signaling pathway; adrenergic receptor signaling pathway
